Complex: 20S proteasome complex
Organism: Homo sapiens
Complex Portal accession: CPX-8806
Also called: 20S subcomplex; 20S core particle complex; Proteasome activator complex; Constitutive catalytic core particle complex
Assembly: 28-mer heteromer

Primordial protein-degrading machine essential for maintaining cellular homeostasis, possibly aided by loosely associated ATPase activators. An integral part of the 26S proteasome, but also exists as a free complex in many cell types. Once considered as either a proteasome assembly intermediate, 26S breakdown product from disassembly or stand-alone proteolytic enzyme complex, there is evidence for the independent direct action of the 20S proteasome on disordered, oxidized and damaged proteins. Plays an important role in adaptation to oxidative stress and the adaptive immune response. Mediates ubiquitin-independent protein degradation through association with PA200 and PA28. Required in several pathways including spermatogenesis (20S-PA200 complex) or generation of a subset of MHC class I-presented antigenic peptides (20S-PA28 complex). Circulating 20S proteasomes present in human plasma are known to increase significantly under various pathological conditions including acute respiratory disease, autoimmune disorders and cancerous tumours. The correlation with disease progression suggests a potential role as a biomarker for disease state and treatment efficacy. Dysregulated proteasome function has been implicated, as a primary cause or a secondary consequence, in the pathogenesis of a broad array of neurodegenerative diseases, including Alzheimer’s, Parkinson’s, and Huntington’s diseases.

Properties: Composed of 28 subunits, arranged in four stacked heptameric rings (alpha 1-7 - beta 1-7 - beta 1-7 - alpha 1-7), the 700-kDa hollow cylindrical structure's catalytic active sites are encapsulated within its inner chamber ensuring that only proteins without tightly folded 3D structures pass through the narrow aqueous pore to enter the inner chamber for degradation. The outer two rings of the eukaryotic 20S proeasome are identical and comprised of seven distinct alpha subunits of which alpha-2, 3 and 4 act as the gate at the centre of the ring that determines the rate of substrate entry and exit to and from the proteolytic core, as well as the mean length of the peptide products. The inner two rings, also identical are comprised of seven distinct beta subunits. The alpha subunits are pseudoenzymes homologous to the beta subunits and are assembled with their N-termini adjacent to the beta subunits. The alpha subunits are structural while the beta are catalytic. Three of the seven beta subunits are responsible for the proteasome's proteolytic activities, with the beta-1 subunit displaying caspase-like activity, the beta-2 trypsin-like activity and the beta-5 chymotrypsin-like activity. Pharmacological agents are capable of differential inhibition of the six proteolytic sites within the two juxtaposed beta subunit containing rings.

Gene Ontology: proteasome complex (GO:0000502); ubiquitin protein ligase binding (GO:0031625); proteasome-mediated ubiquitin-dependent protein catabolic process (GO:0043161); proteasomal protein catabolic process (GO:0010498); proteasome core complex (GO:0005839); response to oxidative stress (GO:0006979)

Components:
- PSMA7 (Proteasome subunit alpha type-7, UniProt O14818), 2 copies
- PSMB1 (Proteasome subunit beta type-1, UniProt P20618), 2 copies
- PSMA1 (Proteasome subunit alpha type-1, UniProt P25786), 2 copies
- PSMA2 (Proteasome subunit alpha type-2, UniProt P25787), 2 copies
- PSMA3 (Proteasome subunit alpha type-3, UniProt P25788), 2 copies
- PSMA4 (Proteasome subunit alpha type-4, UniProt P25789), 2 copies
- PSMA5 (Proteasome subunit alpha type-5, UniProt P28066), 2 copies
- PSMB4 (Proteasome subunit beta type-4, UniProt P28070), 2 copies
- PSMB6 (Proteasome subunit beta type-6, UniProt P28072), 2 copies
- PSMB5 (Proteasome subunit beta type-5, UniProt P28074), 2 copies
- PSMB3 (Proteasome subunit beta type-3, UniProt P49720), 2 copies
- PSMB2 (Proteasome subunit beta type-2, UniProt P49721), 2 copies
- PSMA6 (Proteasome subunit alpha type-6, UniProt P60900), 2 copies
- PSMB7 (Proteasome subunit beta type-7, UniProt Q99436), 2 copies

Disease: Implicated in age-related oxidative stress-associated diseases [EFO:1001905] including, atherosclerosis, ischemic stroke, Alzheimers and Parkinson's.; Alzheimer disease [MONDO:0004975]: A progressive, neurodegenerative disease characterized by loss of function and death of nerve cells in several areas of the brain leading to loss of cognitive function such as memory and language.; Parkinson disease [MONDO:0005180]: A progressive degenerative disorder of the central nervous system characterized by loss of dopamine producing neurons in the substantia nigra and the presence of Lewy bodies in the substantia nigra and locus coeruleus. Signs and symptoms include tremor which is most pronounced during rest, muscle rigidity, slowing of the voluntary movements, a tendency to fall back, and a mask-like facial expression.; Huntington disease [MONDO:0007739]: Huntington disease (HD) is a rare neurodegenerative disorder of the central nervous system characterized by unwanted choreatic movements, behavioral and psychiatric disturbances and dementia.
EC: 3.4.25.1
PDB structures: 7PG9, 7V5G, 7V5M, 6RGQ, 4R3O, 5LEX, 5LE5, 7NAN
EMDB maps: EMD-4877, EMD-31727, EMD-31724, EMD-31728, EMD-13389, EMD-31730, EMD-24275
Evidence: physical interaction evidence used in manual assertion (ECO:0000353); intact:EBI-50429251
References: PMID 31100951, PMID 27155164, PMID 31473102, PMID 34702852, PMID 29254231, PMID 27430664